NCOA2 (Homo sapiens): relations recorded in Comparative Toxicogenomics Database
This database curates links between chemicals and genes. Its gene-to-gene pairs are inferred by rule, often only because both genes are linked to the same chemical, so the cited papers may not show a direct effect.

NCOA2 changes the state of AHR [PMID 12024042]; AR [PMID 15336702]; ARNT [PMID 12024042].
NCOA2 controls expression of AR [PMID 16877366]; CYP1A1 [PMID 12024042, 16972786, 18540824, 18842620, 18848529, 19710929 and 1 more]; CYP1B1 [PMID 18842620]; GSN [PMID 16328721, 31393563]; IL6 [PMID 24771768]; KRT19 [PMID 20160136]; SLC30A10 [PMID 25279795]; TMEM121B [PMID 20160136].
NCOA2 has its expression controlled by IL6.
NCOA2 has its state changed by ABCB1 [PMID 15861398, 20595473, 27773686]; ABCC1 [PMID 12018890, 19131511, 23052202]; ABCG2 [PMID 19232821, 27773686]; ADIPOQ [PMID 10964929, 15084758, 17395694, 17872375, 19081562, 19838210 and 7 more]; AKR1B1 [PMID 27773686, 37257577]; AKR1C3 [PMID 10964929, 15084758, 16648561, 17395694, 17872375, 19010312 and 9 more]; ALDH1A1 [PMID 15578590, 27793605]; ALDH1A2 [PMID 10862743, 12547725, 15578590, 16166285, 16368932, 16818722 and 4 more]; ALDH1A3 [PMID 15578590, 16207763, 16836633, 17473173, 17526768, 18831967 and 1 more]; AQP7 [PMID 11972053, 32406909]; AQP9 [PMID 11972053, 15336539, 16968895, 19100828, 19131511, 19341753 and 3 more]; AR [PMID 15308689]; AS3MT [PMID 28537708, 32406909]; BMP15 [PMID 10964929, 15084758, 17395694, 17872375, 19838210, 20404318 and 7 more]; BMP2 [PMID 10964929, 15084758, 17395694, 17872375, 19838210, 20404318 and 7 more]; CD247 [PMID 15578590, 19106115, 20371703, 24792400, 25279795]; CD28 [PMID 15578590, 19106115, 20371703, 24792400, 25279795]; CD3D [PMID 15578590, 19106115, 20371703, 24792400, 25279795]; CD3E [PMID 15578590, 19106115, 20371703, 24792400, 25279795]; CD3G [PMID 15578590, 19106115, 20371703, 24792400, 25279795]; CGA [PMID 10964929, 15084758, 17395694, 17872375, 19501113, 19838210 and 9 more]; CGB3 [PMID 8263139, 10964929, 15084758, 16648561, 17395694, 17872375 and 14 more]; CGB5 [PMID 8263139, 10964929, 15084758, 16648561, 17395694, 17872375 and 14 more]; CGB8 [PMID 8263139, 10964929, 15084758, 16648561, 17395694, 17872375 and 14 more]; COMT [PMID 10964929, 15084758, 15288375, 17395694, 17872375, 19838210 and 7 more].
NCOA2 has its state changed by CSF3 [PMID 19131511, 22940758]; CTSL [PMID 23968587, 32406909]; CYP19A1 [PMID 9435150, 10964929, 15084758, 16024248, 16030167, 16054388 and 15 more]; CYP1A1 [PMID 10964929, 15084758, 17395694, 17872375, 19838210, 20404318 and 7 more]; CYP1A2 [PMID 10964929, 12814970, 15084758, 23583298]; CYP1B1 [PMID 10964929, 15084758, 15479032, 23583298]; CYP26A1 [PMID 15578590, 18059332]; CYP26B1 [PMID 15578590, 29379198]; CYP27A1 [PMID 8078928, 9215552, 9660774, 11089551, 14622972]; CYP27B1 [PMID 15578590, 16494812, 19106115, 20371703, 21542014, 25279795 and 1 more]; CYP2C19 [PMID 9714305, 10964929, 15084758, 17395694, 17872375, 19838210 and 7 more]; DIO1 [PMID 11007966, 16131326, 16935842, 17105838, 21565810, 23397585 and 2 more]; DIO2 [PMID 11007966, 23397585, 26004626, 29146198, 31566444]; DIO3 [PMID 11007966, 23397585, 29146198, 31566444]; ESR1 [PMID 10964929, 15084758, 16061840, 17395694, 17872375, 17962382 and 8 more]; ESR2 [PMID 17962382, 20160136, 20404318]; ESRRA [PMID 10964929, 15084758, 17395694, 17872375, 19838210, 20351196 and 7 more]; FGF23 [PMID 15264182, 15578590, 15917335, 16020653, 19106115, 20371703 and 1 more]; FGF8 [PMID 10964929, 15084758, 17395694, 17872375, 19838210, 20404318 and 6 more]; FGF9 [PMID 10964929, 15084758, 17395694, 17872375, 19838210, 20404318 and 7 more]; FLG [PMID 23583298, 28525834]; FSHB [PMID 8263139, 10964929, 15084758, 16648561, 17028438, 17395694 and 24 more]; GC [PMID 6894152, 15578590, 19106115, 20371703, 25279795]; GCLC [PMID 18556457, 21229763]; GDF9 [PMID 10964929, 15084758, 17395694, 17872375, 19838210, 20404318 and 7 more].
NCOA2 has its state changed by GH1 [PMID 17311540, 17324600, 31566444]; GSTO1 [PMID 16930657, 32406909]; HCAR2 [PMID 15578590, 16386710]; HCAR3 [PMID 15578590, 16386710]; HMOX1 [PMID 15578590, 21660147]; HSD11B1 [PMID 21453287, 27773686]; HSD17B1 [PMID 10964929, 15084758, 16054388, 17395694, 17872375, 18855374 and 8 more]; HSD17B12 [PMID 10964929, 15084758, 16166196, 17280614, 17395694, 17641292 and 9 more]; HSD17B2 [PMID 10964929, 15084758, 16054388, 17395694, 17872375, 19838210 and 7 more]; HSD17B4 [PMID 10964929, 15084758, 16054388, 17395694, 17872375, 19838210 and 7 more]; HSD17B7 [PMID 10964929, 15084758, 16054388, 17395694, 17872375, 19838210 and 7 more]; IGF1 [PMID 10964929, 15084758, 17395694, 17656051, 17872375, 19081562 and 13 more]; IGF2 [PMID 10964929, 15084758, 17395694, 17872375, 19838210, 20404318 and 7 more]; LHB [PMID 8263139, 10964929, 15084758, 16648561, 17395694, 17872375 and 10 more]; NAMPT [PMID 10964929, 15084758, 17395694, 17872375, 19838210, 20404318 and 7 more]; PNP [PMID 12928150, 19248796, 32406909]; PPARG [PMID 15578590]; PRL [PMID 2943108, 10964929, 12650681, 15084758, 16648561, 17395694 and 9 more]; PTGDS [PMID 15578590, 16386710]; PTGS1 [PMID 15578590, 16386710]; PTH [PMID 15578590, 15891005, 19106115, 20371703, 25279795]; RDH10 [PMID 15578590, 16982809]; RXRA [PMID 25279795]; SDR16C5 [PMID 15578590, 27793605]; SLC22A4 [PMID 27773686, 37453608].
NCOA2 has its state changed by SLC22A5 [PMID 27773686, 37453608]; SLC22A6 [PMID 10964929, 15084758, 21244849, 23583298]; SLC22A8 [PMID 15084758, 21244849]; SLC29A4 [PMID 27773686, 37453608]; SLC2A1 [PMID 17064664, 19131511]; SLC39A8 [PMID 18556457, 21229763]; SLC9A1 [PMID 27773686]; SLCO1B1 [PMID 16479312, 32406909]; SP1 [PMID 18556457, 21229763]; SULT1E1 [PMID 10964929, 15084758, 17395694, 17872375, 19838210, 20404318 and 6 more]; TGFB1 [PMID 10964929, 15084758, 17395694, 17872375, 18635743, 19838210 and 7 more]; TNF [PMID 10964929, 15084758, 16030167, 17395694, 17872375, 19838210 and 7 more]; UGT2B15 [PMID 23583298, 33113465].
NCOA2 is affected by (-)-epigallocatechin 3-gallate [PMID 22079256]; (S)-colchicine [PMID 25257666]; 17beta-estradiol [PMID 10964929, 15084758, 16739346, 17395694, 17872375, 19838210 and 9 more]; 17beta-hydroxy-17-methylestra-4,9,11-trien-3-one [PMID 19131511, 28751236]; 17beta-hydroxy-5alpha-androstan-3-one [PMID 16648561]; 1alpha,25-dihydroxy-2beta-(3-hydroxypropoxy)vitamin D3 [PMID 20947021]; 2,2'-Dihydroxy-4-methoxybenzophenone [PMID 32407875]; 2,3,7,8-tetrachlorodibenzodioxine [PMID 12024042, 12377990, 15345368, 15964790, 18842620, 32109520]; 22,23-dihydroavermectin B1a [PMID 25257666]; 3,3',5,5'-tetraiodothyroacetic acid [PMID 31566444]; 3,3',5-triiodo-L-thyronine [PMID 11007966, 29146198, 31566444]; 3,3'-diindolylmethane [PMID 20160136]; 3beta-hydroxycholest-5-en-26-oic acid [PMID 11089551]; 4'-epidoxorubicin [PMID 25257666]; 4,4'-sulfonyldiphenol [PMID 29146198, 29389661]; 4-tert-octylphenol [PMID 10964929]; 9,9-bis(4-hydroxyphenyl)fluorene [PMID 28248286]; Acetyl tributyl citrate [PMID 21742782]; Arsenic Trioxide [PMID 19131511]; Benzo[ghi]perylene [PMID 35182551]; Benzyl parahydroxybenzoate [PMID 23583298]; Butylparaben [PMID 23583298]; Doramectin [PMID 27773686]; Ethyl salicylate [PMID 23583298]; FR900359 [PMID 37730182].
NCOA2 is affected by Falecalcitriol [PMID 16059639]; GW 1929 [PMID 32407875]; Isradipine [PMID 27773686]; Lactic Acid [PMID 30851411]; Moxidectin [PMID 27773686]; N(alpha)-methyl-L-tryptophan [PMID 31054353]; N-benzoyl-L-alanine [PMID 31566444]; Resveratrol [PMID 15084758, 24771768]; Selamectin [PMID 27773686]; Selenium [PMID 19244175]; Thyroxine [PMID 31566444]; Triiodothyronine, Reverse [PMID 31566444]; Vitamin E [PMID 19244175]; acrolein [PMID 32699268]; acrylamide [PMID 32763439]; afimoxifene [PMID 23583298, 28248286]; aflatoxin B1 [PMID 20106945, 27153756, 30157460]; all-trans-acitretin [PMID 31566444]; all-trans-retinoic acid [PMID 15578590, 33167477]; alpha-pinene [PMID 32699268]; aristolochic acid A [PMID 33212167]; arsenite(3-) [PMID 31646340, 32406909]; benidipine [PMID 27773686]; benzo[a]pyrene [PMID 19770486, 20106945, 21632981, 26001963, 26350169, 27901495 and 2 more]; bezafibrate [PMID 19263263].
NCOA2 is affected by bisphenol A [PMID 10964929, 23583298, 29146198, 29389661]; bisphenol F [PMID 29146198]; butamben [PMID 12198127]; butanal [PMID 26079696]; cadmium atom [PMID 31646340]; cadmium dichloride [PMID 21229763]; caffeine [PMID 35688186]; calcitriol [PMID 15578590, 19106115, 20371703, 25279795]; chenodeoxycholic acid [PMID 25257666, 27773686]; cilnidipine [PMID 27773686]; clevidipine [PMID 27773686]; cobalt dichloride [PMID 26350169]; coenzyme Q10 [PMID 21370964]; coumarin [PMID 35688186]; coumestrol [PMID 15084758]; cyproterone acetate [PMID 15308689, 28751236]; daidzein [PMID 15084758]; daunorubicin [PMID 25257666]; dexamethasone [PMID 15557560, 19022236]; dicrotophos [PMID 28302478]; diethylstilbestrol [PMID 10964929, 15084758, 32088792]; dioxygen [PMID 26350169]; doxorubicin [PMID 25257666, 27773686, 29803840]; emamectin [PMID 27773686]; entinostat [PMID 27188386].
NCOA2 is affected by eprinomectin [PMID 27773686]; ethylparaben [PMID 23583298]; felodipine [PMID 27773686]; flavonol [PMID 26238175]; fluorotelomer alcohol [PMID 17603182]; fulvestrant [PMID 24771768, 31646340]; galangin [PMID 26238175]; geldanamycin [PMID 26705709]; genistein [PMID 10964929, 15084758, 23583298]; guggulsterone [PMID 27773686]; hexadecanoic acid [PMID 28073184]; ivermectin [PMID 27773686]; lacidipine [PMID 27773686]; lead diacetate [PMID 21229763]; linoleic acid [PMID 19263263]; lipopolysaccharide [PMID 21370964]; methyl salicylate [PMID 23583298]; methylparaben [PMID 23583298]; mifepristone [PMID 15308689]; nicardipine [PMID 27773686]; nimodipine [PMID 27773686]; oxybenzone [PMID 32407875, 36581016]; ozone [PMID 32699268]; paracetamol [PMID 29067470]; pentanal [PMID 26079696].
NCOA2 is affected by pirinixic acid [PMID 19263263]; potassium chromate [PMID 22079256]; propylparaben [PMID 23583298]; quercetin [PMID 21632981]; raloxifene hydrochloride [PMID 16739346, 17872375]; rifampicin [PMID 21292004]; tamoxifen [PMID 16739346, 17395694, 20332317, 23665804]; tiratricol [PMID 31566444]; toxaphene [PMID 10493499]; trichostatin A [PMID 28542535]; triclosan [PMID 30510588]; valproic acid [PMID 23179753, 28001369, 29154799]; volatile organic compound [PMID 32699268]; vorinostat [PMID 27188386]; zearalenone [PMID 15084758, 28807876].
NCOA2 is in a complex with AR; CST5; CYP1A1; CYP1B1; CYP7A1; ESR1 [PMID 11265755, 12630920, 14681455, 26733313]; ESR2; ESRRG; G3BP1; H19; HAVCR2; HNF4A; IGF1; IL6; KLK3; KLRC1; KLRC3; KRT19; LLGL2; NKD1; NR1H3; NR1H4; NR1I2; PPARA; PPARG [PMID 14681455, 15258145].
NCOA2 is in a complex with PTGS2; RARA [PMID 9430642, 14681455, 21152046, 22642567]; RXRA [PMID 11981034, 14681455, 17947383, 20063036, 21049972, 21152046 and 3 more]; TFF1; THRA; THRB; TMEM121B; VDR.